Phenelzine
organism not stated, Comparative Toxicogenomics Database, MeSH D010624

Phenelzine results in decreased activity of protein:
- KDM1A (PMID 20148560)
